Snora69 (MGI:MGI:2148180)
GO-CAM causal activity model. Organism: Mus musculus.

Annotated activities:
- Snora69 has no recorded biological process [GO_REF:0000015]
- Snora69 has no recorded molecular function [GO_REF:0000015]
Other statements:
- Snora69 (part of sno(s)RNA-containing ribonucleoprotein complex) [PMID 11387227]